efavirenz
Rattus norvegicus, Comparative Toxicogenomics Database, MeSH C098320

Efavirenz results in increased activity of protein:
- Nr1i2, Nr1i3 (PMID 27732639)

Interactions in context:
- [efavirenz co-treated with Lamivudine co-treated with Tenofovir] results in increased activity of CASP3 protein (PMID 36309141)
- Zinc inhibits the reaction [[efavirenz co-treated with Lamivudine co-treated with Tenofovir] results in increased activity of CASP3 protein] (PMID 36309141)
- [efavirenz co-treated with Lamivudine co-treated with Tenofovir] results in decreased activity of CAT protein (PMID 34118364)
- [efavirenz co-treated with Lamivudine co-treated with Tenofovir] results in increased expression of IL1B protein (PMID 36309141)
- Zinc inhibits the reaction [[efavirenz co-treated with Lamivudine co-treated with Tenofovir] results in increased expression of IL1B protein] (PMID 36309141)
- [efavirenz co-treated with Lamivudine co-treated with Tenofovir] promotes the reaction [[isoniazid, pyrazinamide, rifampin drug combination co-treated with Ethambutol] results in increased activity of MPO protein] (PMID 34118364)
- [efavirenz co-treated with Lamivudine co-treated with Tenofovir] results in increased activity of MPO protein (PMID 34118364)
- [efavirenz co-treated with Lamivudine co-treated with Tenofovir] results in increased expression of TNF protein (PMID 36309141)
- Zinc inhibits the reaction [[efavirenz co-treated with Lamivudine co-treated with Tenofovir] results in increased expression of TNF protein] (PMID 36309141)

Effects on cell and tissue processes:
- [efavirenz co-treated with Lamivudine co-treated with Tenofovir] results in increased adenosine deaminase activity, in Plasma (PMID 36309141)
- [efavirenz co-treated with Lamivudine co-treated with Tenofovir] results in increased adenosine deaminase activity, in Liver (PMID 36309141)
- Zinc inhibits the reaction [[efavirenz co-treated with Lamivudine co-treated with Tenofovir] results in increased adenosine deaminase activity], in Plasma (PMID 36309141)
- Zinc inhibits the reaction [[efavirenz co-treated with Lamivudine co-treated with Tenofovir] results in increased adenosine deaminase activity], in Liver (PMID 36309141)
- [[efavirenz co-treated with Lamivudine co-treated with Tenofovir] affects cholesterol homeostasis] which results in increased abundance of Cholesterol, in Plasma (PMID 36309141)
- [[efavirenz co-treated with Lamivudine co-treated with Tenofovir] affects cholesterol homeostasis] which results in increased abundance of Cholesterol, in Liver (PMID 36309141)
- Zinc inhibits the reaction [[[efavirenz co-treated with Lamivudine co-treated with Tenofovir] affects cholesterol homeostasis] which results in increased abundance of Cholesterol], in Plasma (PMID 36309141)
- Zinc inhibits the reaction [[[efavirenz co-treated with Lamivudine co-treated with Tenofovir] affects cholesterol homeostasis] which results in increased abundance of Cholesterol], in Liver (PMID 36309141)
- [[efavirenz co-treated with Lamivudine co-treated with Tenofovir] affects glucose homeostasis] which results in increased abundance of Glucose, in Blood (PMID 36309141)
- Zinc inhibits the reaction [[[efavirenz co-treated with Lamivudine co-treated with Tenofovir] affects glucose homeostasis] which results in increased abundance of Glucose], in Blood (PMID 36309141)
- [efavirenz co-treated with Lamivudine co-treated with Tenofovir] results in increased glutathione metabolic process, in Testis (PMID 34118364)
- [[efavirenz co-treated with Lamivudine co-treated with Tenofovir] results in increased glutathione metabolic process] which results in decreased abundance of Glutathione, in Testis (PMID 34118364)
- [efavirenz co-treated with Lamivudine co-treated with Tenofovir] promotes the reaction [[[isoniazid, pyrazinamide, rifampin drug combination co-treated with Ethambutol] results in increased negative regulation of transferase activity] which results in decreased glutathione transferase activity], in Testis (PMID 34118364)
- [[efavirenz co-treated with Lamivudine co-treated with Tenofovir] results in increased negative regulation of transferase activity] which results in decreased glutathione transferase activity, in Testis (PMID 34118364)
- [efavirenz co-treated with Lamivudine co-treated with Tenofovir] promotes the reaction [[[isoniazid, pyrazinamide, rifampin drug combination co-treated with Ethambutol] results in increased positive regulation of oxidoreductase activity] which results in increased lactate dehydrogenase activity], in Testis (PMID 34118364)
- [[efavirenz co-treated with Lamivudine co-treated with Tenofovir] results in increased positive regulation of oxidoreductase activity] which results in increased lactate dehydrogenase activity, in Testis (PMID 34118364)
- [efavirenz co-treated with Lamivudine co-treated with Tenofovir] promotes the reaction [[isoniazid, pyrazinamide, rifampin drug combination co-treated with Ethambutol] results in increased lactate metabolic process], in Testis (PMID 34118364)
- [efavirenz co-treated with Lamivudine co-treated with Tenofovir] promotes the reaction [[[isoniazid, pyrazinamide, rifampin drug combination co-treated with Ethambutol] results in increased lactate metabolic process] which results in increased abundance of Lactic Acid], in Testis (PMID 34118364)
- [efavirenz co-treated with Lamivudine co-treated with Tenofovir] results in increased lactate metabolic process, in Testis (PMID 34118364)
- [[efavirenz co-treated with Lamivudine co-treated with Tenofovir] results in increased lactate metabolic process] which results in increased abundance of Lactic Acid, in Testis (PMID 34118364)
- [[efavirenz co-treated with Lamivudine co-treated with Tenofovir] results in increased negative regulation of oxidoreductase activity] which results in decreased L-iditol 2-dehydrogenase activity, in Testis (PMID 34118364)
- [efavirenz co-treated with Lamivudine co-treated with Tenofovir] promotes the reaction [[isoniazid, pyrazinamide, rifampin drug combination co-treated with Ethambutol] results in increased lipid oxidation], in Testis (PMID 34118364)
- [efavirenz co-treated with Lamivudine co-treated with Tenofovir] promotes the reaction [[[isoniazid, pyrazinamide, rifampin drug combination co-treated with Ethambutol] results in increased lipid oxidation] which results in increased abundance of Malondialdehyde], in Testis (PMID 34118364)
- [efavirenz co-treated with Lamivudine co-treated with Tenofovir] results in increased lipid oxidation, in Testis (PMID 34118364)
- [[efavirenz co-treated with Lamivudine co-treated with Tenofovir] results in increased lipid oxidation] which results in increased abundance of Malondialdehyde, in Testis (PMID 34118364)
- [efavirenz co-treated with Lamivudine co-treated with Tenofovir] results in decreased maintenance of cell number, in Leydig Cells (PMID 34118364)
- [efavirenz co-treated with Lamivudine co-treated with Tenofovir] promotes the reaction [[isoniazid, pyrazinamide, rifampin drug combination co-treated with Ethambutol] results in increased negative regulation of alkaline phosphatase activity], in Testis (PMID 34118364)
- [efavirenz co-treated with Lamivudine co-treated with Tenofovir] results in increased negative regulation of alkaline phosphatase activity, in Testis (PMID 34118364)
- [efavirenz co-treated with Lamivudine co-treated with Tenofovir] promotes the reaction [[isoniazid, pyrazinamide, rifampin drug combination co-treated with Ethambutol] results in increased negative regulation of animal organ morphogenesis], in Seminiferous Tubules (PMID 34118364)
- [efavirenz co-treated with Lamivudine co-treated with Tenofovir] results in increased negative regulation of animal organ morphogenesis, in Seminiferous Tubules (PMID 34118364)
- [efavirenz co-treated with Lamivudine co-treated with Tenofovir] promotes the reaction [[isoniazid, pyrazinamide, rifampin drug combination co-treated with Ethambutol] results in increased negative regulation of flagellated sperm motility], in Spermatozoa (PMID 34118364)
- [efavirenz co-treated with Lamivudine co-treated with Tenofovir] results in increased negative regulation of flagellated sperm motility, in Spermatozoa (PMID 34118364)
- [efavirenz co-treated with Lamivudine co-treated with Tenofovir] results in increased negative regulation of glutathione peroxidase activity, in Testis (PMID 34118364)
- [efavirenz co-treated with Lamivudine co-treated with Tenofovir] results in increased negative regulation of glycogen (starch) synthase activity, in Liver (PMID 36309141)
- Zinc inhibits the reaction [[efavirenz co-treated with Lamivudine co-treated with Tenofovir] results in increased negative regulation of glycogen (starch) synthase activity], in Liver (PMID 36309141)
- [[efavirenz co-treated with Lamivudine co-treated with Tenofovir] co-treated with [isoniazid, pyrazinamide, rifampin drug combination co-treated with Ethambutol]] results in increased negative regulation of organ growth, in Epididymis (PMID 34118364)
- [[isoniazid, pyrazinamide, rifampin drug combination co-treated with Ethambutol] results in increased susceptibility to [efavirenz co-treated with Lamivudine co-treated with Tenofovir]] which results in increased negative regulation of organ growth, in Testis (PMID 34118364)
- [efavirenz co-treated with Lamivudine co-treated with Tenofovir] results in increased negative regulation of oxidoreductase activity, in Testis (PMID 34118364)
- [efavirenz co-treated with Lamivudine co-treated with Tenofovir] results in increased negative regulation of superoxide dismutase activity, in Testis (PMID 34118364)
- [efavirenz co-treated with Lamivudine co-treated with Tenofovir] promotes the reaction [[isoniazid, pyrazinamide, rifampin drug combination co-treated with Ethambutol] results in increased negative regulation of transferase activity], in Testis (PMID 34118364)
- [efavirenz co-treated with Lamivudine co-treated with Tenofovir] results in increased negative regulation of transferase activity, in Testis (PMID 34118364)
- [efavirenz co-treated with Lamivudine co-treated with Tenofovir] promotes the reaction [[isoniazid, pyrazinamide, rifampin drug combination co-treated with Ethambutol] results in increased positive regulation of cell death], in Spermatozoa (PMID 34118364)
- [efavirenz co-treated with Lamivudine co-treated with Tenofovir] promotes the reaction [[isoniazid, pyrazinamide, rifampin drug combination co-treated with Ethambutol] results in increased positive regulation of nitric oxide biosynthetic process], in Testis (PMID 34118364)
- [efavirenz co-treated with Lamivudine co-treated with Tenofovir] results in increased positive regulation of nitric oxide biosynthetic process, in Testis (PMID 34118364)
- [efavirenz co-treated with Lamivudine co-treated with Tenofovir] promotes the reaction [[isoniazid, pyrazinamide, rifampin drug combination co-treated with Ethambutol] results in increased positive regulation of oxidoreductase activity], in Testis (PMID 34118364)
- [efavirenz co-treated with Lamivudine co-treated with Tenofovir] results in increased positive regulation of oxidoreductase activity, in Testis (PMID 34118364)
- [efavirenz co-treated with Lamivudine co-treated with Tenofovir] results in increased positive regulation of response to drug, in Testis (PMID 34118364)
- [[efavirenz co-treated with Lamivudine co-treated with Tenofovir] results in increased positive regulation of response to drug] results in increased susceptibility to [isoniazid, pyrazinamide, rifampin drug combination co-treated with Ethambutol], in Testis (PMID 34118364)
- [[isoniazid, pyrazinamide, rifampin drug combination co-treated with Ethambutol] results in increased positive regulation of response to drug] results in increased susceptibility to [efavirenz co-treated with Lamivudine co-treated with Tenofovir], in Testis (PMID 34118364)
- [efavirenz co-treated with Lamivudine co-treated with Tenofovir] promotes the reaction [[isoniazid, pyrazinamide, rifampin drug combination co-treated with Ethambutol] results in increased positive regulation of transferase activity], in Testis (PMID 34118364)
- [efavirenz co-treated with Lamivudine co-treated with Tenofovir] promotes the reaction [[[isoniazid, pyrazinamide, rifampin drug combination co-treated with Ethambutol] results in increased positive regulation of transferase activity] which results in increased hydrolysis of gamma-glutamyl-3-carboxy-4-nitroanilide], in Testis (PMID 34118364)
- [efavirenz co-treated with Lamivudine co-treated with Tenofovir] results in increased positive regulation of transferase activity, in Testis (PMID 34118364)
- [[efavirenz co-treated with Lamivudine co-treated with Tenofovir] results in increased positive regulation of transferase activity] which results in increased hydrolysis of gamma-glutamyl-3-carboxy-4-nitroanilide, in Testis (PMID 34118364)
- [efavirenz co-treated with Lamivudine co-treated with Tenofovir] promotes the reaction [[isoniazid, pyrazinamide, rifampin drug combination co-treated with Ethambutol] results in decreased regulation of body fluid levels], in Semen (PMID 34118364)
- [efavirenz co-treated with Lamivudine co-treated with Tenofovir] results in decreased regulation of body fluid levels, in Semen (PMID 34118364)
- [efavirenz co-treated with Lamivudine co-treated with Tenofovir] affects response to oxidative stress, in Plasma (PMID 36309141)
- [efavirenz co-treated with Lamivudine co-treated with Tenofovir] affects response to oxidative stress, in Liver (PMID 36309141)
- Zinc inhibits the reaction [[efavirenz co-treated with Lamivudine co-treated with Tenofovir] affects response to oxidative stress], in Plasma (PMID 36309141)
- Zinc inhibits the reaction [[efavirenz co-treated with Lamivudine co-treated with Tenofovir] affects response to oxidative stress], in Liver (PMID 36309141)
- [efavirenz co-treated with Lamivudine co-treated with Tenofovir] results in decreased spermatogenesis, in Epididymis (PMID 34118364)
- [[efavirenz co-treated with Lamivudine co-treated with Tenofovir] affects triglyceride homeostasis] which results in increased abundance of Triglycerides, in Plasma (PMID 36309141)
- [[efavirenz co-treated with Lamivudine co-treated with Tenofovir] affects triglyceride homeostasis] which results in increased abundance of Triglycerides, in Liver (PMID 36309141)
- Zinc inhibits the reaction [[[efavirenz co-treated with Lamivudine co-treated with Tenofovir] affects triglyceride homeostasis] which results in increased abundance of Triglycerides], in Plasma (PMID 36309141)
- Zinc inhibits the reaction [[[efavirenz co-treated with Lamivudine co-treated with Tenofovir] affects triglyceride homeostasis] which results in increased abundance of Triglycerides], in Liver (PMID 36309141)
- [efavirenz co-treated with Lamivudine co-treated with Tenofovir] promotes the reaction [[isoniazid, pyrazinamide, rifampin drug combination co-treated with Ethambutol] results in increased urate biosynthetic process], in Testis (PMID 34118364)
- [efavirenz co-treated with Lamivudine co-treated with Tenofovir] results in increased urate biosynthetic process, in Testis (PMID 34118364)
- [efavirenz co-treated with Lamivudine co-treated with Tenofovir] results in increased urate biosynthetic process, in Plasma (PMID 36309141)
- [efavirenz co-treated with Lamivudine co-treated with Tenofovir] results in increased urate biosynthetic process, in Liver (PMID 36309141)
- [efavirenz co-treated with Lamivudine co-treated with Tenofovir] results in increased xanthine oxidase activity, in Plasma (PMID 36309141)
- [efavirenz co-treated with Lamivudine co-treated with Tenofovir] results in increased xanthine oxidase activity, in Liver (PMID 36309141)
- Zinc inhibits the reaction [[efavirenz co-treated with Lamivudine co-treated with Tenofovir] results in increased xanthine oxidase activity], in Plasma (PMID 36309141)
- Zinc inhibits the reaction [[efavirenz co-treated with Lamivudine co-treated with Tenofovir] results in increased xanthine oxidase activity], in Liver (PMID 36309141)
